Activation, Hepatic nuclear receptor(s)
Key event 1157, AOP-Wiki

Level of organisation: Molecular
Cell type: hepatocyte
Component: process signaling (GO:0023052), object protein (PR:000000001), action increased
Downstream events: Increased, Hepatic thyroid hormone uptake/transport; Induction, Upregulation of glucuronyltransferase activity

Part of:
- Hepatic nuclear receptor activation leading to altered amphibian metamorphosis (AOP 194, as molecular initiating event)

Taxonomic applicability:
Taxonomic: Based on Noyes et al., 2019, constitutive androstane receptor (CAR) activation, aryl hydrocarbon receptor (AhR) activation, and peroxisome proliferator-activated receptors (PPARα/γ/δ) activation were considered as the hepatic nuclear receptor(s) within this MIE to perform a specific taxonomic domain of applicability (tDOA) assessment by Haigis et al. (2023). The authors found structural protein conservation of mammalian and amphibian CAR compared to the human (Homo sapiens) protein target using the U.S. Environmental Protection Agency’s Sequence Alignment to Predict Across Species Susceptibility (SeqAPASS v6.0; seqapass.epa.gov/seqapass/) tool, while acknowledging the potential existence of interspecies differences in conservation. This conservation was not found in fish, birds or reptiles. Using the SeqAPASS tool, structural protein conservation of mammalian, amphibian, fish, reptilian and avian AhR and the PPARs (PPARα, γ, δ) was found compared to the human sequence.

References:
Haigis A-C., Vergauwen L., LaLone C.A., Villeneuve D.L., O'Brien J.M., Knapen D. (2023). Cross-species applicability of an adverse outcome pathway network for thyroid hormone system disruption. Toxicol Sci. 195, 1-27.
Noyes, P. D., Friedman, K. P., Browne, P., Haselman, J. T., Gilbert, M. E., Hornung, M. W., Barone, S., Crofton, K. M., Laws, S. C., Stoker, T. E., et al. (2019). Evaluating chemicals for thyroid disruption: Opportunities and challenges with in vitro testing and adverse outcome pathway approaches. And human services. Environ. Health Perspect. 127.